# [125I]CGP 23996
Type: peptide

Targets:
SST1 receptor [SSTR1] (agonist, full agonist; pKd 8.9-9.6; human; PMID 8100350, 10598788)
SST2 receptor [SSTR2] (agonist, full agonist; pKd 9.8; human; PMID 10598788, 9652348)
SST3 receptor [Sstr3] (agonist, full agonist; pKd 9.4; mouse; PMID 8100350)
SST3 receptor [SSTR3] (agonist, full agonist; pKd 9.8; human; PMID 10598788)
SST4 receptor [SSTR4] (agonist, full agonist; pKd 9.4; human; PMID 10598788)
SST5 receptor [Sstr5] (agonist, full agonist; pKd 9.8; mouse; PMID 10818261)
SST5 receptor [SSTR5] (agonist, full agonist; pKd 9.5; human; PMID 10598788, 9652348)